doxorubicin biosynthetic gene cluster from Streptomyces peucetius (MIBiG BGC0000218)

Organism: Streptomyces peucetius (NCBI taxon 1950)
Biosynthetic class: PKS
Locus: L35560.1
Annotation: completeness unknown, quality questionable.

Compounds
- doxorubicin: C27H29NO11, 543.1741 Da; SMILES C[C@H]1[C@H]([C@H](C[C@@H](O1)O[C@H]2C[C@@](CC3=C(C4=C(C(=C23)O)C(=O)C5=C(C4=O)C=CC=C5OC)O)(C(=O)CO)O)N)O; bioactivity: antibacterial, cytotoxic; database ids pubchem:31703

Genes, in cluster order
- dnrH (AAA65202.1; 251 aa, + strand): daunorubicin-doxorubicin polyketide synthase. predicted role: biosynthetic, additional; domain order PKS_KR
- dpsF (AAA65203.1; 315 aa, - strand): daunorubicin-doxorubicin polyketide synthase. predicted role: biosynthetic, additional; domain order Polyketide_cyc2 - Polyketide_cyc2
- dpsE (AAA65204.1; 261 aa, - strand): daunorubicin-doxorubicin polyketide synthase. predicted role: biosynthetic, additional; domain order PKS_KR
- AAA65205.1 (129 aa, + strand): anthraquinol monooxygenase
- dpsA (AAA65206.1; 419 aa, + strand): daunorubicin-doxorubicin polyketide synthase. predicted role: biosynthetic; domain order PKS_KS(Iterative-KS)
- dpsB (AAA65207.1; 425 aa, + strand): daunorubicin-doxorubicin polyketide synthase. predicted role: biosynthetic; domain order PKS_KS(Iterative-KS)
- dpsC (AAA65208.1; 353 aa, + strand): daunorubicin-doxorubicin polyketide synthase. predicted role: biosynthetic; domains ksIII
- dpsD (AAA65209.1; 337 aa, + strand): daunorubicin-doxorubicin polyketide synthase. predicted role: biosynthetic, additional; domain order PKS_AT
- AAA65210.1 (286 aa, - strand). predicted role: biosynthetic, additional; domains PCMT

References: PMID 7828855